EC 2.7.7.49, RNA-directed DNA polymerase (SABIO-RK enzyme)
Other names: deoxynucleoside-triphosphate:DNA deoxynucleotidyltransferase (RNA-directed); DNA nucleotidyltransferase (RNA-directed); reverse transcriptase; revertase; RNA-dependent deoxyribonucleate nucleotidyltransferase; RNA revertase; RNA-dependent DNA polymerase; RNA-instructed DNA polymerase; RT
Class: Transferases > Transferring phosphorous-containing groups > Nucleotidyltransferases

Reactions measured:
- dGTP + DNA <-> Diphosphate + DNA
- dATP + DNA <-> Diphosphate + DNA
- dCTP + DNA <-> Diphosphate + DNA
- dTTP + DNA <-> Diphosphate + DNA
- Deoxynucleoside triphosphate + DNA <-> Diphosphate + DNA
- ATP + n DNA <-> Diphosphate + n+1 DNA
- DNA + 3'-Azido-3'-deoxythymidine-triphosphate <-> Diphosphate + DNA
- DNA + ddCTP <-> Diphosphate + DNA
- DNA + ddATP <-> Diphosphate + DNA
- DNA + ddTTP <-> Diphosphate + DNA
- QXL520-GABA-Ser-Gln-Asn-Tyr-Pro-Ile-Val-Gln-Lys(HilyteFluor488)-NH2 <-> Pro-Ile-Val-Gln-Lys(HilyteFluor488)-NH2 + QXL520-GABA-Ser-Gln-Asn-Tyr